# 4-(gamma-L-Glutamylamino)butanoyl-[acp]
KEGG compound C18008
Also called: gamma-L-Glutamyl-4-aminobutyryl-[acp]; gamma-L-Glutamyl-4-aminobutyryl-[acyl carrier protein]; gamma-L-Glutamyl-4-aminobutyryl-ACP

Properties:
- Formula: C9H15N2O4SR

Reactions:
- ATP + L-Glutamate + 4-Aminobutyryl-[acp] <=> ADP + Orthophosphate + 4-(gamma-L-Glutamylamino)butanoyl-[acp] (R08906, EC 6.2.1.39)
- 4-(gamma-L-Glutamylamino)butanoyl-[acp] + Reduced FMN + Oxygen <=> 4-(gamma-L-Glutamylamino)-(2S)-2-hydroxybutanoyl-[acp] + FMN + H2O (R08908, EC 1.14.14.13)

Pathways:
- Neomycin, kanamycin and gentamicin biosynthesis (map00524)
- Biosynthesis of secondary metabolites (map01110)

Cross-references:
- PubChem: 96024228
- ChEBI: 81453
